Integrin-mediated cell adhesion
Organism: Rattus norvegicus. WikiPathways WP74.
This pathway was inferred from Homo sapiens pathway WP185(r21067)] with a 87% conversion rate.
Classified as: integrin mediated signaling pathway

Integrins are receptors that mediate attachment between a cell and the tissues surrounding it, which may be other cells or the extracellular matrix (ECM). They also play a role in cell signaling and thereby define cellular shape, mobility, and regulate the cell cycle.

Source: Wikipedia

How the pathway is wired:
- Sorbs1 -- Vcl
- Zyx -- Vasp
- Tns1 -- Vcl
- ITGB -- ACTN
- ITGB -- Tln1
- ITGB -- (Cav2, Cav3, Cav1)
- ITGB -- Shc1
- Tln1 -- Ptk2
- Tln1 -- Capns1
- Ptk2 leads to Bcar1
- Ptk2 leads to Pik3r2
- Bcar1 leads to Crk
- Crk leads to RAPGEF1
- RAPGEF1 leads to (Rap1a, Rap1b)
- (Rap1a, Rap1b) leads to Mapk10
- Mapk10 leads to cell maintenance (dashed line)
- CDC42 leads to PAK
- PAK leads to Mapk10
- PAK -- Arhgef7
- Pxn leads to Bcar1
- Pxn leads to Git2
- Pxn -- Ptk2
- Git2 leads to Arhgef7
- Rac2 leads to PAK
- Rac2 leads to cell motility (dashed line)
- Pdpk1 leads to (Akt3, Akt2, Akt1)
- (Akt3, Akt2, Akt1) leads to cell maintenance (dashed line)
- CAPN leads to Src
- Src leads to Ptk2
- Ptk2 leads to MEK
- MEK leads to ERK
- ERK leads to Mylk2
- ERK leads to cell proliferation (dashed line)
- Mylk2 leads to MYO
- MYO -- F-actin
- (Pik3r2, p110) leads to signaling system; Phosphatidylinositiol
- (Pik3r2, p110) leads to (Akt3, Akt2, Akt1)
- Rho leads to PI5K
- Rho leads to (Rock1, Rock2)
- PI5K leads to signaling system; Phosphatidylinositiol
- (Rock1, Rock2) leads to MYO-P
- MYO-P leads to MYO
- Grb2 leads to Sos1
- Sos1 leads to Hras
- Hras leads to RAF
- RAF leads to MEK

Also drawn, without a connecting line: Dock1; Src; Csk; Rac1; Ilk; RAC3; Shc3; Fyn; Raf1; Map2k1; Mapk1; Braf; Map2k2; Mapk4; Araf; Map2k3; Mapk6; Map2k5; MAPK7; Map2k6; Mapk12; Itga1; Itga7; ITGAE; Itgb1; Itgb7; Sepp1 (Selenop); Pak1; Capn1; Capn7; Itga2; RGD1564327 (Itga8); Itgad; Itgb2; Itgb8; Pak2; Capn2; Capn9; Itga3; Itga9; Itgal; ITGB3; Pak3; Capn3; CAPN10; Itga4; Itga10; Itgam; Itgb4; Pak4; Capn5; Capn11; Itga5; Itga11; Itgav; ITGB5; Pak6; Capn6; Itga6; LOC685269 (Itga2b); Itgax; Itgb6

Members (99): Itga4, Capn9, Ilk, Ptk2, Itgb3, Itgae, Sos1, Zyx, Rap1a, Itgam, Crk, Itga7, Itgb7, Capn5, Itgad, Selenop, Rock1, Itgav, Itga3, Vcl, Rapgef1, Itga2b, Capn6, Rac2, Pxn, Pak6, Map2k1, Bcar1, Itgb4, Itgb8, Pdpk1, Capn3, Src, Dock1, Vav3, Braf, Cav2, Itgal, Araf, Capn11, Capn10, Itgax, Itga1, Fyn, Mapk10, Csk, Cav3, Rho, Hras, Mapk7, Cav1, Itgb6, Mapk6, Shc1, Itgb1, Capn2, Akt3, Map2k2, Pik3r2, Itga9, Tns1, Capn7, Itga5, Itga10, Raf1, Vav2, Cdc42, Map2k5, Capns1, Itgb2, Pak2, Map2k3, Mapk1, Sorbs1, Rap1b, Map2k6, Pak3, Itga2, Akt2, Capn1, Rac1, Rock2, Git2, Vasp, Itga6, Pak1, Akt1, Grb2, Itgb5, Itga8, Itga11, Arhgef7, Mylk2, Pak4, Mapk4, Mapk12, Rac3, Tln1, Shc3

Diagram labels: C3G; p130 Cas; ITGA; ECM; F-actin; PI3K; Integrin alpha; Integrin beta; CAPN; PAK
Notes on components:
- Capn9: CAPN9; calpain 9 (nCL-4) [EC:3.4.22.17
- Ilk: ILK; integrin-linked kinase [EC:2.7.1.-]
- Ptk2: PTK2; PTK2 protein tyrosine kinase 2 [EC:2.7.1.112
- Sos1: SOS1; son of sevenless homolog 1 (Drosophila)
- Rap1a: RAP1A; RAP1A member of RAS oncogene family
- Crk: CRK; v-crk sarcoma virus CT10 oncogene homolog (avian
- Capn5: CAPN5; calpain
- Sepp1 (Selenop): SEPP1; selenoprotein P plasma
- Rock1: ROCK1; Rho-associated coiled-coil containing protein kinase
- Vcl: VCL; vinculin
- RAPGEF1: GRF2; guanine nucleotide-releasing factor 2 (specific for crk proto-oncogene
- Capn6: CAPN6; calpain 6 [EC:3.4.22.17]
- Rac2: RAC2; ras-related C3 botulinum toxin substrate 2 (rho family small GTP binding protein Rac2)
- Pxn: PXN; paxillin
- Pak6: PAK6; p21(CDKN1A)-activated kinase
- Map2k1: MAP2K1; mitogen-activated protein kinase kinase 1 [EC:2.7.1.-]
- Bcar1: BCAR1; breast cancer anti-estrogen resistance 1
- Pdpk1: PDPK1; 3-phosphoinositide dependent protein kinase-1 [EC:2.7.1.37]
- Capn3: CAPN3; calpain 3 (p94) [EC:3.4.22.17]
- Src: SRC; v-src sarcoma (Schmidt-Ruppin A-2) viral oncogene homolog (avian) [EC:2.7.1.112]
- Dock1: DOCK1; dedicator of cyto-kinesis
- Vav3: VAV3; vav 3 oncogene
- Braf: BRAF; v-raf murine sarcoma viral oncogene homolog B1 [EC:2.7.1.-]
- Cav2: CAV2; caveolin 2
- Araf: ARAF1; v-raf murine sarcoma 3611 viral oncogene homolog 1 [EC:2.7.1.-]
- Capn11: CAPN11; calpain 11 [EC:3.4.22.17]
- CAPN10: CAPN10; calpain 10 [EC:3.4.22.17
- Fyn: FYN; FYN oncogene related to SRC FGR YES [EC:2.7.1.112]
- Csk: CSK; c-src tyrosine kinase [EC:2.7.1.112]
- Cav3: CAV3; caveolin 3
- Rho: RHO; rhodopsin (opsin 2 rod pigment) (retinitis pigmentosa 4 autosomal dominant)
- MAPK7: MAPK7; mitogen-activated protein kinase 7 [EC:2.7.1.-
- Cav1: CAV1; caveolin 1 caveolae protein 22kD
- Mapk6: MAPK6; mitogen-activated protein kinase 6 [EC:2.7.1.-]
- Shc1: SHC1; SHC (Src homology 2 domain containing) transforming protein 1
- Capn2: CAPN2; calpain 2 (m/II) large subunit [EC:3.4.22.17]
- Akt3: AKT3; v-akt murine thymoma viral oncogene homolog 3 (protein kinase B gamma) [EC:2.7.1.-]
- Map2k2: MAP2K2; mitogen-activated protein kinase kinase 2 [EC:2.7.1.-]
- Pik3r2: PIK3R2; phosphoinositide-3-kinase regulatory subunit polypeptide 2 (p85 beta)
- Capn7: CAPN7; calpain 7 [EC:3.4.22.17
- Raf1: RAF1; v-raf-1 murine leukemia viral oncogene homolog 1 [EC:2.7.1.-]
- Vav2: VAV2; vav 2 oncogene
- CDC42: CDC42; cell division cycle 42 (GTP binding protein 25kD)
- Map2k5: MAP2K5; mitogen-activated protein kinase kinase 5 [EC:2.7.1.-]
- Capns1: CAPNS1; calpain small subunit 1 [EC:3.4.22.17]
- Pak2: PAK2; p21 (CDKN1A)-activated kinase 2 [EC:2.7.1.-]
- Map2k3: MAP2K3; mitogen-activated protein kinase kinase 3 [EC:2.7.1.-]
- Mapk1: MAPK1; mitogen-activated protein kinase 1 [EC:2.7.1.-]
- Sorbs1: SH3D5; SH3-domain protein 5 (ponsin
- Rap1b: RAP1B; RAP1B member of RAS oncogene family
- Map2k6: MAP2K6; mitogen-activated protein kinase kinase 6 [EC:2.7.1.-
- Pak3: PAK3; p21 (CDKN1A)-activated kinase 3 [EC:2.7.1.-]
- Akt2: AKT2; v-akt murine thymoma viral oncogene homolog 2 [EC:2.7.1.-]
- Capn1: CAPN1; calpain 1 (mu/I) large subunit [EC:3.4.22.17]
- Rac1: RAC1; ras-related C3 botulinum toxin substrate 1 (rho family small GTP binding protein Rac1)
- Rock2: ROCK2; Rho-associated coiled-coil containing protein kinase
- Git2: GIT2; G protein-coupled receptor kinase-interactor 2
- Vasp: VASP; vasodilator-stimulated phosphoprotein
- Pak1: PAK1; p21/Cdc42/Rac1-activated kinase 1 (STE20 homolog yeast) [EC:2.7.1.-]
- Akt1: AKT1; v-akt murine thymoma viral oncogene homolog 1 [EC:2.7.1.-]
- Grb2: GRB2; growth factor receptor-bound protein 2
- Arhgef7: ARHGEF7; Rho guanine nucleotide exchange factor (GEF) 7
- Mylk2: MYLK2; myosin light chain kinase 2 skeletal muscle [EC:2.7.1.117
- Pak4: PAK4; p21(CDKN1A)-activated kinase 4 [EC:2.7.1.-]
- Mapk4: MAPK4; mitogen-activated protein kinase 4 [EC:2.7.1.-]
- Mapk12: MAPK12; mitogen-activated protein kinase 12 [EC:2.7.1.-]
- RAC3: RAC3; ras-related C3 botulinum toxin substrate 3 (rho family small GTP binding protein Rac3)
- Tln1: TLN1; talin 1
- Shc3: SHC3; neuronal Sh
References:
- Sepulveda JL et al. (2005) Assembly and signaling of adhesion complexes. Curr Top Dev Biol. PMID 16125000